AFDN (myeloid/lymphoid or mixed-lineage leukemia (trithorax homolog, Drosophila); translocated to, 4)
Signalling relations curated in SPIKE. Organism: Homo sapiens.

Upstream: ATM regulates (effect not stated) AFDN by phosphorylation [Matsuoka 2007, PMID 17525332]
Downstream: AFDN activates (+) CTNNAs. Extracted automatically from Kegg XML filespath:hsa04520
Interacts with: DVL1 [PMID 17183697]; EPHB3 (Y2H) [PMID 9707552]; HRAS (Y2H) [PMID 17145710]; EPHA7 (Y2H) [PMID 9707552]; YWHAZ [PMID 15161933]; YWHAG (Y2H) [PMID 15324660, 17145710, 17353931]; YWHAB (IP) [PMID 15324660, 17353931]; EPHB2 (Y2H) [PMID 9707552]; LMO2 [PMID 12067721]; NECTIN4 (Y2H) [PMID 15811349]; SRC [PMID 17491594]; EPHB6 (Y2H) [PMID 9707552]; YWHAQ (IP) [PMID 17353931]; NECTIN2 [PMID 10225955]; NECTIN1 [PMID 10225955]; MRAS (Y2H) [PMID 10446149]; RIT2 (Y2H) [PMID 17145710]; RIT1 (Y2H) [PMID 17145710]; BCR [PMID 17491594]; NECTIN3 (IP) [PMID 11024295]; SMAD2 (Y2H) [PMID 15231748]